bisphenol A
Carassius auratus, Comparative Toxicogenomics Database, MeSH C006780

Bisphenol A results in decreased expression of mRNA:
- AR, CYP11B, FSHB, LHB (PMID 30640006)
- IGF1 (PMID 12927593)
- STAR (PMID 22714401)

Bisphenol A results in increased expression of mRNA:
- AR, CYP19B, ESR2A, ESR2B (PMID 22714401)

Bisphenol A results in decreased activity of protein:
- ACP5 (PMID 12927593)

Bisphenol A results in decreased expression of protein:
- CYP11B (PMID 30640006)

Bisphenol A results in increased activity of protein:
- ESR1 (PMID 18980245)

Bisphenol A results in increased expression of protein:
- VTG1 (PMID 27153368)

Effects on cell and tissue processes:
- bisphenol A results in increased apoptotic process, in Testis, Leydig Cells (PMID 30640006)
- bisphenol A results in increased apoptotic process, in Testis, Spermatids (PMID 30640006)
- bisphenol A results in increased apoptotic process, in Diencephalon (PMID 31835337)
- bisphenol A results in decreased cell population proliferation, in Testis, Spermatocytes (PMID 30640006)
- bisphenol A affects dopamine metabolic process, in Serum (PMID 31835337)
- [bisphenol A affects dopamine metabolic process] which results in decreased abundance of Dopamine, in Serum (PMID 31835337)
- bisphenol A results in decreased female gonad development, in Ovary (PMID 30640006)
- bisphenol A results in decreased Leydig cell differentiation, in Testis (PMID 30640006)
- bisphenol A results in decreased male gonad development, in Testis (PMID 30640006)
- bisphenol A results in decreased oocyte development, in Ovary (PMID 30640006)
- bisphenol A results in decreased spermatid development, in Testis (PMID 30640006)
